Reaction: NADH (MNXM10) + (6Z,9Z)-octadecadienoate (MNXM58001) = cis-9-octadecenal (MNXM737572) + NAD(+) (MNXM8) + H2O (WATER)
Not balanced or not checked.
Compounds:
- NADH (MNXM10; chebi:57945), C21H27N7O14P2, charge -2, SMILES NC(=O)C1=CN([C@@H]2O[C@H](COP(=O)([O-])OP(=O)([O-])OC[C@H]3O[C@@H](N4C=NC5=C4N=CN=C5N)[C@H](O)[C@@H]3O)[C@@H](O)[C@H]2O)C=CC1
- (6Z,9Z)-octadecadienoate (MNXM58001; chebi:78705), C18H31O2, charge -1, SMILES CCCCCCCC/C=C\C/C=C\CCCCC(=O)[O-]
- cis-9-octadecenal (MNXM737572; metacycM:CPD-12667), C18H34O, charge 0, SMILES CCCCCCCC/C=C\CCCCCCCC=O
- NAD(+) (MNXM8; chebi:57540), C21H26N7O14P2, charge -1, SMILES NC(=O)C1=CC=C[N+]([C@@H]2O[C@H](COP(=O)([O-])OP(=O)([O-])OC[C@H]3O[C@@H](N4C=NC5=C4N=CN=C5N)[C@H](O)[C@@H]3O)[C@@H](O)[C@H]2O)=C1
- H2O (WATER; mnx:WATER), H2O, charge 0, SMILES [H]O[H]

The same reaction in each source database:
- ModelSEED: H2O + NAD + 9-octadecenal = NADH + 4 H+ + 6,9-linoleate

Names: aldehyde dehydrogenase [NAD(P)+]; ALDEHYDE-DEHYDROGENASE-NADORNOP+-RXN.c.metaexp.CPD-12667_CPD-8478_NAD_NADH; ALDH; aldehyde:NAD(P)+ oxidoreductase; aldehyde dehydrogenase [NAD(P)(+)]
EC numbers: 1.2.1.5 (aldehyde dehydrogenase [NAD(P)(+)])
Source identifiers: ModelSEED rxn36467
MetaNetX MNXR181784
